a 5'-end dephospho-2'-deoxyribonucleoside-DNA (cpd42427) in ModelSEED biochemistry

Formed in:
- H2O + a 5'-end 5'-monophospho-2'-deoxyribonucleoside-DNA <=> Phosphate + a 5'-end dephospho-2'-deoxyribonucleoside-DNA (rxn56393)
Consumed in:
- ATP + a 5'-end dephospho-2'-deoxyribonucleoside-DNA <=> ADP + H+ + a 5'-end 5'-monophospho-2'-deoxyribonucleoside-DNA (rxn49004)